One subsystem of OptFlux repository model iYali4, a genome-scale metabolic model of Yarrowia lipolytica CLIB122: 9 reactions.

reaction | equation | compartment | EC | gene rule | PMID
H2O transport, cytoplasm-mitochondrial membrane | H2O_H2O [cytoplasm] <-> H2O_H2O [mitochondrial membrane] | several | - | - | -
carbon dioxide transport, cytoplasm-mitochondrial membrane | carbon dioxide_CO2 [cytoplasm] <-> carbon dioxide_CO2 [mitochondrial membrane] | several | - | - | -
palmitoleoyl-CoA transport, cytoplasm-mitochondrial membrane | palmitoleoyl-CoA_C37H64N7O17P3S [cytoplasm] <-> palmitoleoyl-CoA_C37H64N7O17P3S [mitochondrial membrane] | several | - | - | -
oleoyl-CoA transport, cytoplasm-mitochondrial membrane | oleoyl-CoA_C39H68N7O17P3S [cytoplasm] <-> oleoyl-CoA_C39H68N7O17P3S [mitochondrial membrane] | several | - | - | -
palmitate transport, mitochondrial membrane-cytoplasm | palmitate_C16H32O2 [mitochondrial membrane] <-> palmitate_C16H32O2 [cytoplasm] | several | - | - | -
stearate transport, mitochondrial membrane-cytoplasm | stearate_C18H36O2 [mitochondrial membrane] <-> stearate_C18H36O2 [cytoplasm] | several | - | - | -
coenzyme A transport, mitochondrial membrane-cytoplasm | coenzyme A_C21H36N7O16P3S [mitochondrial membrane] <-> coenzyme A_C21H36N7O16P3S [cytoplasm] | several | - | - | -
diglyceride transport, mitochondrial membrane-cytoplasm | diglyceride [mitochondrial membrane] <-> diglyceride [cytoplasm] | several | - | - | -
linoleoyl-CoA transport, cytoplasm-mitochondrial membrane | linoleoyl-CoA_C39H66N7O17P3S [cytoplasm] <-> linoleoyl-CoA_C39H66N7O17P3S [mitochondrial membrane] | several | - | - | -

Subsystem: Transport, mitochondrial membrane